RHEA:36427: 2-[(3S)-3-carboxy-3-(dimethylamino)propyl]-L-histidyl-[translation elongation factor 2] + S-adenosyl-L-methionine = diphthine-[translation elongation factor 2] + S-adenosyl-L-homocysteine + H(+)

Left side:
- 2-[(3S)-3-carboxy-3-(dimethylamino)propyl]-L-histidyl-[translation elongation factor 2]: GENERIC:10171; reactive part 2-[(3S)-3-carboxy-3-(dimethylamino)propyl]-L-histidine residue (CHEBI:82695)
- S-adenosyl-L-methionine [S-adenosyl-L-methionine zwitterion]: CHEBI:59789; formula C15H23N6O5S, charge 1; SMILES C[S+](CC[C@H]([NH3+])C(=O)[O-])C[C@H]1O[C@@H](n2cnc3c(N)ncnc32)[C@H](O)[C@@H]1O
Right side:
- diphthine-[translation elongation factor 2]: GENERIC:10172; reactive part diphthine residue (CHEBI:82696)
- S-adenosyl-L-homocysteine [S-adenosyl-L-homocysteine zwitterion]: CHEBI:57856; formula C14H20N6O5S, charge 0; SMILES Nc1ncnc2c1ncn2[C@@H]1O[C@H](CSCC[C@H]([NH3+])C(=O)[O-])[C@@H](O)[C@H]1O
- H(+) [hydron]: CHEBI:15378; formula H, charge 1; SMILES [H+]
Reaction SMILES (left to right): *N[C@@H](CC1=CNC(CC[C@@H](C(=O)[O-])[NH+](C)C)=N1)C(*)=O.C[S+](CC[C@H]([NH3+])C(=O)[O-])C[C@H]1O[C@@H](N2C=NC3=C2N=CN=C3N)[C@H](O)[C@@H]1O>>*N[C@@H](CC1=CNC(CC[C@@H](C(=O)[O-])[N+](C)(C)C)=N1)C(*)=O.NC1=NC=NC2=C1N=CN2[C@@H]1O[C@H](CSCC[C@H]([NH3+])C(=O)[O-])[C@@H](O)[C@H]1O.[H+]
Status: approved, chemically balanced.
Cross-references: MetaCyc RXN-11373; KEGG R08469
Comment: RHEA:36427 part of RHEA:36415

Literature: PMID:20873788, PMID:3042777, PMID:15485916, PMID:3346227
